Increase, Inflammation leads to Endometriosis
Key event relationship 3856, AOP-Wiki
Upstream event: Increase, Inflammation
Downstream event: Endometriosis

Part of:
- AhR activation leading to endometriosis (AOP 577)